# fumitremorgin C monooxygenase
EC 1.14.14.119
Class: Oxidoreductases > Acting on paired donors, with incorporation or reduction of molecular oxygen > With reduced flavin or flavoprotein as one donor, and incorporation of one atom of oxygen into the other donor
Systematic name: fumitremorgin C,[reduced NADPH---hemoprotein reductase]:oxygen oxidoreductase (12alpha,13alpha-dihydroxyfumitremorgin C-forming)
Also called: ftmG (gene name)

[Reaction]
* fumitremorgin C + 2 [reduced NADPH---hemoprotein reductase] + 2 O2 = 12alpha,13alpha-dihydroxyfumitremorgin C + 2 [oxidized NADPH---hemoprotein reductase] + 2 H2O

[Reactions in KEGG]
* Fumitremorgin C + 2 [Reduced NADPH---hemoprotein reductase] + 2 Oxygen <=> 12alpha,13alpha-Dihydroxyfumitremorgin C + 2 [Oxidized NADPH---hemoprotein reductase] + 2 H2O (R10414)

[Substrates]
* fumitremorgin C; [reduced NADPH---hemoprotein reductase]; O2

[Products]
* 12alpha,13alpha-dihydroxyfumitremorgin C; [oxidized NADPH---hemoprotein reductase]; H2O

[Pathways]
* Staurosporine biosynthesis (map00404)
* Metabolic pathways (map01100)
* Biosynthesis of secondary metabolites (map01110)

[Comment]
* A cytochrome P-450 (heme-thiolate) protein. Involved in the biosynthetic pathway of the indole alkaloid verruculogen.

[Orthologs]
* fumitremorgin C monooxygenase (FTMG, CYP5067A, K17826)

[History]
* EC 1.14.14.119 created 2013 as EC 1.14.13.177, transferred 2018 to EC 1.14.14.119

[References]
* Kato N et al. Identification of cytochrome P450s required for fumitremorgin biosynthesis in Aspergillus fumigatus. Chembiochem 10:920-8 (2009) PMID:19226505
